ponciretin biosynthesis (MetaCyc pathway; reactions matched in BKMS-react)

1. S-adenosyl-L-methionine + naringenin = S-adenosyl-L-homocysteine + ponciretin
   enzyme: resveratrol 4'-O-methyltransferase (EC 2.1.1.B127); flavonoid 4'-O-methyltransferase (EC 2.1.1.231)
   note: The enzyme catalyses the 4'-methylation of naringenin. In vitro it catalyses the 4'-methylation of apigenin, quercetin, daidzein and genistein.; natural substrates
   ids: MetaCyc RXN-7777; BRENDA BS415301,BS456577
Gene names in square brackets are Swiss-Prot proteins with that EC number.